Heme A biosynthesis in Staphylococcus aureus (strain MRSA252)

Class: Porphyrin-containing compound metabolism

Sub-pathway: heme A from heme O
Step 1 of 1: Heme A synthase, gene ctaA (SAR1089), UniProt Q6GHX0, EC 1.17.99.9
  Fe(II)-heme o + 2 A + H2O => Fe(II)-heme a + 2 AH2 [RHEA:63388]
  Cofactors: heme b
  Location: Cell membrane; Multi-pass membrane protein
  Function: Catalyzes the conversion of heme O to heme A by two successive hydroxylations of the methyl group at C8. The first hydroxylation forms heme I, the second hydroxylation results in an unstable dihydroxymethyl group, which spontaneously dehydrates, resulting in the formyl group of heme A.
  Evidence for the pathway: by sequence model
